Target: PSEN1
Organism: Homo sapiens
Identifier: P49768
Protein name: Presenilin-1

Regulation collected from pathway and interaction resources:
NCSTN (Nicastrin) activates PSEN1 [HINT, HPMR, HPRD, IntAct, SIGNOR, SPIKE, SignaLink3, Wang; PMID 10993067, 16641999, 18201567, 26280335, 26623517, 28351972, 29611543, 30559186, 30598546, 30630874, 33373587, 36272978, 37759382, 38349793, 12603837, 12471034, 14572442, 17145710, 12032140, 18988627, 21071413, 23331499]
PSENEN (Gamma-secretase subunit PEN-2) activates PSEN1 [BioGRID, CancerCellMap, HINT, HPRD, HuRI, IntAct, SIGNOR, SPIKE, Wang; PMID 12639958, 21115843, 12522139, 15322109, 26280335, 26623517, 30559186, 30598546, 30630874, 33373587, 36272978, 37759382, 38349793, 12198112, 16189514]
APH1A (Gamma-secretase subunit APH-1A) activates PSEN1 [HINT, HPRD, IntAct, SIGNOR, SPIKE, Wang; PMID 25394380, 26280335, 26623517, 30559186, 30598546, 30630874, 33373587, 36272978, 37759382, 38349793, 12297508, 12471034, 12522139, 16189514]
GSK3B (Glycogen synthase kinase-3 beta) inhibits PSEN1 [BioGRID, HINT, HPRD, HPRD-phos, PhosphoNetworks, PhosphoPoint, PhosphoSite, REACH, SIGNOR, SPIKE, Sparser, iPTMnet, phosphoELM; PMID 10997338, 16814287, 17360711, 11104755, 17389597, 21238544, 30790505, 31892243]
UBQLN1 (Ubiquilin-1) activates PSEN1 [BioGRID, DOMINO, HINT, HPRD, Lit-BM-17, SPIKE, Wang; PMID 16815845, 11076969, 16813565, 16713569]
TRAF6 (TNF receptor-associated factor 6) activates PSEN1 [BioGRID, InnateDB, SIGNOR; PMID 19012753, 18996842, 23707529]
APH1B (Gamma-secretase subunit APH-1B) activates PSEN1 [HPRD, SIGNOR, Wang; PMID 12471034, 12522139]
CASP3 (Caspase-3) activates PSEN1 [HPRD, HPRD-phos, SIGNOR, SPIKE; PMID 10069390, 16189514]
CASP7 (Caspase-7) activates PSEN1 [HPRD, HPRD-phos, SIGNOR, SPIKE; PMID 10069390, 16189514]
CDK5 (Cyclin-dependent kinase 5) activates PSEN1 [ELM, HPRD, HPRD-phos, PhosphoNetworks, PhosphoPoint, PhosphoSite, REACH, SIGNOR, Sparser, Wang, iPTMnet, phosphoELM; PMID 12056836, 15917097]
CTNND1 (Catenin delta-1) inhibits PSEN1 [HPRD, Lit-BM-17, Wang; PMID 11226248, 10208590]
DYRK1A (Dual specificity tyrosine-phosphorylation-regulated kinase 1A) acts on PSEN1 [REACH, RLIMS-P, iPTMnet; PMID 20456003, 31892243]
GSK3A (Glycogen synthase kinase-3 alpha) inhibits PSEN1 [CA1, Cui2007, Wang; PMID 11104755, 9689133]
TMED10 (Transmembrane emp24 domain-containing protein 10) activates PSEN1 [IntAct, SIGNOR, SPIKE; PMID 16641999, 17145710]
APC+AXIN1+GSK3B complex inhibits PSEN1 [SIGNOR; PMID 17360711]
CASP1 (Caspase-1) activates PSEN1 [HPRD, HPRD-phos, SIGNOR; PMID 10069390]
CASP6 (Caspase-6) activates PSEN1 [HPRD, HPRD-phos, SIGNOR; PMID 10069390]
CASP8 (Caspase-8) activates PSEN1 [HPRD, HPRD-phos, SIGNOR; PMID 10069390]
CDK2 (Cyclin-dependent kinase 2) acts on PSEN1 [HPRD, NetworKIN, PhosphoSite, phosphoELM; PMID 17570479]
CUL1+RBX1+SKP1 complex inhibits PSEN1 [SIGNOR; PMID 12354302]
ERN1 (Serine/threonine-protein kinase/endoribonuclease IRE1) acts on PSEN1 [HPRD, PhosphoPoint; PMID 10587643]
FBXW7 (F-box/WD repeat-containing protein 7) inhibits PSEN1 [HPRD, SIGNOR; PMID 12354302]
MAPK9 (Mitogen-activated protein kinase 9) activates PSEN1 [PhosphoSite, SIGNOR, iPTMnet; PMID 18667537]
PRKACA (cAMP-dependent protein kinase catalytic subunit alpha) acts on PSEN1 [HPRD, KEGG, PhosphoPoint, PhosphoSite, SIGNOR, Wang, iPTMnet, phosphoELM; PMID 14576165]
PRKCA (Protein kinase C alpha type) activates PSEN1 [HPRD, PhosphoNetworks, PhosphoSite, SIGNOR, iPTMnet, phosphoELM; PMID 14576165]
PRKCB (Protein kinase C beta type) activates PSEN1 [SIGNOR, iPTMnet; PMID 14576165]
PRKCG (Protein kinase C gamma type) activates PSEN1 [SIGNOR, iPTMnet; PMID 14576165]
PRKCZ (Protein kinase C zeta type) activates PSEN1 [HPRD, HPRD-phos, PhosphoPoint, PhosphoSite, SIGNOR, iPTMnet, phosphoELM; PMID 14576165]
SCAF11 (Protein SCAF11) activates PSEN1 [HPRD, HPRD-phos, SIGNOR; PMID 10069390]
Signalling regulators without a cited paper, each activates PSEN1: ATF4, PLD1, TNF [Wang]
Signalling regulators without a cited paper, each acts on PSEN1: CDK1, CDK10, CDK11B, CDK12, CDK13, CDK16, CDK17, CDK18, CDK19, CDK20, CDK3, CDK4, CDK6, CDK7, CDK8, CDK9, PRKY [HPRD, PhosphoSite, phosphoELM]; ERBB4 [PhosphoPoint]; PRKX [HPRD, PhosphoSite, Wang, phosphoELM]
Signalling regulators without a cited paper, each inhibits PSEN1: ELK1 [Wang]
TP53 (Cellular tumor antigen p53) represses transcription of PSEN1 [ExTRI, GEREDB, NTNU.Curated, RegNetwork, TRED, DoRothEA confidence D; PMID 10805794, 10942770, 14991602, 18374905, 20036849, 22353755, 22607268]
ETS2 (Protein C-ets-2) induces transcription of PSEN1 [ExTRI, GEREDB, NTNU.Curated, RegNetwork, TFactS, TRED, TRRD, DoRothEA confidence A; PMID 10942770, 12444985, 12750007, 12928043, 18374905, 20036849]
ETS1 (Protein C-ets-1) induces transcription of PSEN1 [ExTRI, NTNU.Curated, PAZAR, RegNetwork, TFactS, TRED, TRRD, DoRothEA confidence A; PMID 10942770, 12444985, 12750007, 12928043, 18374905]
ELK1 (ETS domain-containing protein Elk-1) induces transcription of PSEN1 [DoRothEA-reviews, ExTRI, GOA, NTNU.Curated, RegNetwork, TRED, TRRUST, DoRothEA confidence A; PMID 12750007, 12928043]
ETV1 (ETS translocation variant 1) induces transcription of PSEN1 [ExTRI, GOA, NTNU.Curated; PMID 12750007, 12928043]
ETV5 (ETS translocation variant 5) represses transcription of PSEN1 [ExTRI, NTNU.Curated; PMID 17126306, 17489097]
AR (Androgen receptor) regulates transcription of PSEN1 [HTRIdb; PMID 20610535]
CREB1 (Cyclic AMP-responsive element-binding protein 1) induces transcription of PSEN1 [ExTRI, NTNU.Curated, RegNetwork, TRED, TRRUST, DoRothEA confidence A; PMID 11116137]
GABPA (GA-binding protein alpha chain) induces transcription of PSEN1 [ExTRI, GOA; PMID 12750007]
JUN (Transcription factor Jun) induces transcription of PSEN1 [ExTRI, NTNU.Curated; PMID 18374905]
NOTCH1 (Neurogenic locus notch homolog protein 1) represses transcription of PSEN1 [TFactS; PMID 12960155]
SP1 (Transcription factor Sp1) induces transcription of PSEN1 [ARACNe-GTEx, ExTRI, GEREDB, RegNetwork, TRED, TRRUST, DoRothEA confidence A; PMID 10446206]
hsa-miR-193;hsa-miR-193a targets the mRNA of PSEN1 [ncRDeathDB; PMID 25542424]
Small molecules without a cited paper, each acts on PSEN1: 121513889 [CancerDrugsDB]
Phosphorylation at Ser310 by PRKACA [HPRD, KEA, PhosphoSite, SIGNOR, phosphoELM; PMID 14576165]; PRKX [HPRD, PhosphoSite, phosphoELM]; PRKY [HPRD, PhosphoSite, phosphoELM]
Phosphorylation at Ser319 by MAPK9 [PhosphoSite, SIGNOR; PMID 18667537]
Phosphorylation at Thr320 by MAPK9 [PhosphoSite, SIGNOR; PMID 18667537]
Cleavage at Asp333 by CASP6 [HPRD, SIGNOR; PMID 10069390]; SCAF11 [HPRD, SIGNOR; PMID 10069390]; CASP8 [HPRD, SIGNOR; PMID 10069390]
Cleavage at Asp345 by CASP1 [HPRD, SIGNOR; PMID 10069390]; CASP6 [SIGNOR; PMID 10069390]; SCAF11 [SIGNOR; PMID 10069390]; CASP8 [SIGNOR; PMID 10069390]; CASP7 [HPRD, SIGNOR; PMID 10069390]; CASP3 [HPRD, SIGNOR; PMID 10069390]
Phosphorylation at Ser346 by PRKCA [HPRD, KEA, PhosphoSite, SIGNOR, phosphoELM; PMID 14576165]; PRKCG [SIGNOR; PMID 14576165]; PRKCZ [HPRD, KEA, PhosphoSite, SIGNOR, phosphoELM; PMID 14576165]; PRKCB [SIGNOR; PMID 14576165]
Phosphorylation at Ser353 by GSK3B [HPRD, KEA, PhosphoNetworks, PhosphoSite, REACH, SIGNOR, Sparser, phosphoELM; PMID 11104755, 17360711, 21238544, 30790505]; APC [SIGNOR; PMID 17360711]; AXIN1 [SIGNOR; PMID 17360711]
Phosphorylation at Thr354 by CDK5 [HPRD, KEA, PhosphoNetworks, PhosphoSite, REACH, SIGNOR, Sparser, phosphoELM; PMID 12056836, 15917097]; DYRK1A [PhosphoSite, REACH, RLIMS-P; PMID 20456003, 31892243]; CDK2 [HPRD, KEA, PhosphoSite, phosphoELM; PMID 17570479]; CDK1 [HPRD, PhosphoSite, phosphoELM]; CDK3 [HPRD, PhosphoSite, phosphoELM]; CDK10 [HPRD, PhosphoSite, phosphoELM]; CDK4 [HPRD, PhosphoSite, phosphoELM]; CDK6 [HPRD, PhosphoSite, phosphoELM]; CDK7 [HPRD, PhosphoSite, phosphoELM]; CDK8 [HPRD, PhosphoSite, phosphoELM]; CDK19 [HPRD, PhosphoSite, phosphoELM]; CDK11B [HPRD, PhosphoSite, phosphoELM]; CDK9 [HPRD, PhosphoSite, phosphoELM]; CDK13 [HPRD, PhosphoSite, phosphoELM]; CDK12 [HPRD, PhosphoSite, phosphoELM]; CDK16 [HPRD, PhosphoSite, phosphoELM]; CDK17 [HPRD, PhosphoSite, phosphoELM]; CDK18 [HPRD, PhosphoSite, phosphoELM]; CDK20 [HPRD, PhosphoSite, phosphoELM]
Phosphorylation at Ser357 by GSK3B [HPRD, KEA, PhosphoSite, SIGNOR, Sparser, phosphoELM; PMID 11104755, 17360711, 30790505]; APC [SIGNOR; PMID 17360711]; AXIN1 [SIGNOR; PMID 17360711]
Binding partners, no direction known: APBA1 [HINT, HPRD, IntAct, LMPID, SPIKE; PMID 11083918, 16007100, 12196555, 10551805]; APP [BioGRID, CancerCellMap, HINT, HPRD, IntAct, Lit-BM-17, MPPI, SPIKE; PMID 23209290, 12011466, 10078972, 21115843, 28351972, 30630874, 9223340, 10593990, 21163940, 11083918, 16189514]; BACE1 [HPRD, IntAct, MPPI; PMID 12901838]; BCL2 [HPRD, Lit-BM-17; PMID 10521466]; BCL2L1 [HPRD, SPIKE; PMID 10446169, 16189514]; CIB1 [HPRD, MPPI; PMID 10366599]; CTNNA1 [HPRD, SPIKE; PMID 10635315, 16189514]; CTNND2 [DIP, HINT, HPRD, Lit-BM-17, MPPI; PMID 10208590, 10037471, 9223106]; FLNA [HPRD, Lit-BM-17, SPIKE; PMID 9437013]; FLNB [HPRD, Lit-BM-17, SPIKE; PMID 9437013]; GFAP [HPRD, Lit-BM-17, SPIKE; PMID 12058025, 16189514]; HERPUD1 [BioGRID, HPRD, SPIKE; PMID 11799129, 16713569]; ICAM5 [HPRD, Lit-BM-17; PMID 11719200]; JUP [HINT, HPRD, SPIKE; PMID 16306047, 19114997, 11226248, 17145710]; KCNIP3 [BioGRID, HPRD, SPIKE; PMID 10854253, 12207970, 16189514]; MAPT [CA1, Cui2007, HPRD, Wang; PMID 9689133]; PKP4 [DOMINO, HINT, HPRD, Lit-BM-17, MPPI, SPIKE; PMID 10092585, 10037471]; PSEN1 [BioGRID, HINT, HPRD, Lit-BM-17, MPPI, NetPath; PMID 12535650, 9666482, 12297508, 15474363, 22036569, 10077672, 11518718]; PSEN2 [Lit-BM-17, Wang; PMID 12471034, 15474363, 21163940]; RAB11A [HPRD, SPIKE; PMID 10369872, 16189514]; RPL10 [DIP, Lit-BM-17; PMID 10508860]; SRI [CA1, Cui2007, Wang; PMID 10748169]; TCF7L2 [HPRD, SPIKE; PMID 11504726, 16306047, 17145710]

Intercellular roles and location: cell surface, cell surface ligand, extracellular, intracellular, plasma membrane, receptor, secreted, transmembrane
SIGNOR pathways: Alzheimer
NetPath pathways: Notch
SignaLink pathways: Notch